Paper: PMC6804255
Pathway figure: Biosynthesis, hydrolysis and metabolism of glucoraphanin
